Automatic matches of the figure's words to Homo sapiens gene names (unchecked): EGF, CXCR4, MTOR, RHO

Caption: Schematic diagram of intracellular signal transduction pathways related to wound healing involving SDF-1/CXCR4. Various stimuli in vivo and in vitro will affect the expression of CXCR4 on the cell membrane, regulate the CXCR4 signaling pathway and participate in various processes of wound repair including proliferation, differentiation, and migration etc. BL-8040: antagonist of CXCR4; FIR, Far-infrared radiation; VEGF, vascular growth factor; EGF, epidermal growth factor.
Paper: Pleiotropic Roles of CXCR4 in Wound Repair and Regeneration. Huating Chen, et al. Front Immunol. 2021;12:668758. PMC8194072, F1
Pathway figure: Pleiotropic Roles of CXCR4 in Wound Repair and Regeneration
